Reaction: NADH + O-(S-2E-decenoylpantetheine-4'-phosphoryl)-L-serine residue = Decanoyl-ACP + NAD(+)
Not balanced or not checked.

The same reaction in each source database:
- ModelSEED: NAD + Decanoyl-ACP = NADH + H+ + Trans-D2-decenoyl-ACPs

Names: trans-delta2-decenoyl-[acp]-reductase; RXN-9660.c; RXN-9660.d; enoyl-[acyl-carrier-protein] reductase (NADH)
EC numbers: 1.3.1.9 (enoyl-[acyl-carrier-protein] reductase (NADH))
Source identifiers: ModelSEED rxn25747, ModelSEED rxn25748
MetaNetX MNXR177539
